A KEGG ortholog group

[Functional classification]
  KEGG Orthology (KO) > Not Included in Pathway or Brite > Unclassified: genetic information processing > Viral proteins

This ortholog is Marseillevirus D6/D11-like helicase.
KEGG ortholog K26896
